Automatic matches of the figure's words to Homo sapiens gene names (unchecked): PDK1, YAP1, RASAL2, CTNNB1

Caption: Crosstalk among H. pylori-associated signaling pathways
Paper: The intersection of Helicobacter pylori and gastric cancer: signaling pathways and molecular mechanisms. Zekun He, et al. Front Cell Infect Microbiol. 2025;15(NA). PMC12245917, F2
Pathway figure: Crosstalk among H
